A pathway in Homo sapiens.

Steps of the pathway (the order is not curated; it follows the arrows of the diagram):
1. KE714: Increased, Binding of chemicals to 2u (serum) -> KE708: Increased, Accumulation of alpha2u microglobulin (proximal tubular epithelium)
2. KE708: Increased, Accumulation of alpha2u microglobulin (proximal tubular epithelium) -> KE709: Increase, Cytotoxicity (renal tubular cell)
3. KE709: Increase, Cytotoxicity (renal tubular cell) is linked to [Apoptosis modulation and signaling]
4. KE709: Increase, Cytotoxicity (renal tubular cell) is linked to [Host-pathogen interaction of human coronaviruses - apoptosis]
5. KE709: Increase, Cytotoxicity (renal tubular cell) -> KE710: Increase, Regenerative cell proliferation (tubular epithelial cells)
6. KE710: Increase, Regenerative cell proliferation (tubular epithelial cells) is linked to [Hallmark of cancer: sustaining proliferative signaling]
7. KE710: Increase, Regenerative cell proliferation (tubular epithelial cells) -> KE767: Increase, Hyperplasia (renal tubular cells)
8. KE767: Increase, Hyperplasia (renal tubular cells) is linked to [Regucalcin in proximal tubule epithelial kidney cells]
9. KE767: Increase, Hyperplasia (renal tubular cells) is linked to [Hallmark of cancer: sustaining proliferative signaling]
10. KE767: Increase, Hyperplasia (renal tubular cells) -> KE713: Increase, Adenomas/carcinomas (renal tubular)

Pathway name: Alpha2u-microglobulin cytotoxicity leading to renal tubular adenomas and carcinomas
Homo sapiens pathway, WikiPathways WP5663
Classified as: kidney disease pathway; kidney tubule cell; nephron tubule epithelial cell

Molecular Adverse Outcome Pathway for AOP 105, "Alpha2u-microglobulin cytotoxicity leading to renal tubular adenomas and carcinomas (in male rat)". Key Event nodes and the relationships between them are from AOP-Wiki RDF 97191db (2026-08-01); the green pathway nodes are the molecular pathways mapped to each Key Event and approved in the molAOP Builder (snapshot 2026-08-13). The source AOP was developed in a non-human species; the mapped molecular pathways are human.

Linked pathways: Hallmark of cancer: sustaining proliferative signaling; Host-pathogen interaction of human coronaviruses - apoptosis; Apoptosis modulation and signaling; Regucalcin in proximal tubule epithelial kidney cells
Notes on components:
- [Hallmark of cancer: sustaining proliferative signaling]: molAOP Builder mapping: medium confidence, responsive connection; assessment relationship=responsive, basis=possible, specificity=includes, coverage=keysteps; approved 2026-08-11T11:47:26.954980
- [Host-pathogen interaction of human coronaviruses - apoptosis]: molAOP Builder mapping: medium confidence, responsive connection; assessment relationship=None, basis=None, specificity=None, coverage=None; approved 2026-02-25T12:29:07.474042
- [Apoptosis modulation and signaling]: molAOP Builder mapping: high confidence, responsive connection; assessment relationship=responsive, basis=likely, specificity=includes, coverage=keysteps; approved 2026-08-11T11:47:32.632106
- [Regucalcin in proximal tubule epithelial kidney cells]: molAOP Builder mapping: medium confidence, responsive connection; assessment relationship=responsive, basis=likely, specificity=includes, coverage=minor; approved 2026-08-11T12:35:22.894943
- [Hallmark of cancer: sustaining proliferative signaling]: molAOP Builder mapping: medium confidence, responsive connection; assessment relationship=responsive, basis=possible, specificity=includes, coverage=keysteps; approved 2026-08-11T12:31:06.694475
References:
- Martens M et al. (2022) Providing Adverse Outcome Pathways from the AOP-Wiki in a Semantic Web Format to Increase Usability and Accessibility of the Content Appl In Vitro Toxicol. PMID 35388368
- Martens M et al. (2018) Introducing WikiPathways as a Data-Source to Support Adverse Outcome Pathways for Regulatory Risk Assessment of Chemicals and Nanomaterials Front Genet. PMID 30622555